MNXR188956: UDP-glucuronate glucuronohydrolase

Reaction: UDP (MNXM1102128) + D-glucuronate (MNXM1105765) + H(+) (MNXM1) = UDP-alpha-D-glucuronate (MNXM1104890) + H2O (WATER)
Mass and charge balanced.
Compounds:
- UDP (MNXM1102128; chebi:58223), C9H11N2O12P2, charge -3, SMILES O=C1C=CN([C@@H]2O[C@H](COP(=O)([O-])OP(=O)([O-])[O-])[C@@H](O)[C@H]2O)C(=O)N1
- D-glucuronate (MNXM1105765; chebi:58720), C6H9O7, charge -1, SMILES O=C([O-])[C@H]1OC(O)[C@H](O)[C@@H](O)[C@@H]1O
- H(+) (MNXM1; mnx:PROTON), H, charge 1, SMILES [H+]
- UDP-alpha-D-glucuronate (MNXM1104890; chebi:58052), C15H19N2O18P2, charge -3, SMILES O=C1C=CN([C@@H]2O[C@H](COP(=O)([O-])OP(=O)([O-])O[C@H]3O[C@H](C(=O)[O-])[C@@H](O)[C@H](O)[C@H]3O)[C@@H](O)[C@H]2O)C(=O)N1
- H2O (WATER; mnx:WATER), H2O, charge 0, SMILES [H]O[H]
EC numbers: 2.4.1.17 (glucuronosyltransferase); 3.2.1; 3.2.1.-

The same reaction in each source database:
- BiGG UDPGNP (UDP-glucuronate glucuronohydrolase): D-Glucuronate + H+ + UDP C9H11N2O12P2 = H2O H2O + UDP-D-glucuronate
- KEGG R08615 (UDP-glucuronate glucuronohydrolase): UDP-glucuronate + H2O <=> UDP + D-Glucuronate
- MetaCyc RXN3DJ-64: UDP-alpha-D-glucuronate + H2O => D-glucopyranuronate + H+ + UDP
- Rhea 26073: UDP-alpha-D-glucuronate + H2O = D-glucuronate + UDP + H(+)
- ModelSEED rxn14144 (UDP-glucuronate glucuronohydrolase; R08615): H2O + UDPglucuronate = UDP + Glucuronate
- VMH UDPGNP: Water + UDP-D-glucuronate => h + UDP + D-glucuronate
